3D-(3,5/4)-trihydroxycyclohexane-1,2-dione acylhydrolase (decyclizing)
KEGG reaction R08603

## Equation
3D-3,5/4-Trihydroxycyclohexane-1,2-dione + H2O <=> 5-Deoxy-D-glucuronate

## Compounds
- H2O (C00001, H2O)
- 3D-3,5/4-Trihydroxycyclohexane-1,2-dione (C04287, C6H8O5)
- 5-Deoxy-D-glucuronate (C16737, C6H10O6)

## Substrate-product pairs
- 3D-3,5/4-Trihydroxycyclohexane-1,2-dione / 5-Deoxy-D-glucuronate (RC02331)

## Pathways
- Inositol phosphate metabolism (map00562)
- Metabolic pathways (map01100)
- Microbial metabolism in diverse environments (map01120)

## Enzymes
- 3D-(3,5/4)-trihydroxycyclohexane-1,2-dione acylhydrolase (ring-opening) (EC 3.7.1.22)

## Orthologs
- 3D-(3,5/4)-trihydroxycyclohexane-1,2-dione acylhydrolase (decyclizing) (iolD, K03336)

## Cross-references
- RHEA: 25839
